Organism: Homo sapiens
Source: UniProt family, family

Members (2):
1. NDUFA12, NDUFAF2

Category: Complex I NDUFA12 subunit